Lipid metabolism

Organism: Bacillus subtilis 168
Source: SubtiWiki functional category

Genes and their functions:
- cotR (BSU_34530): hydrolysis of lysophospholipids
   product: outer spore coat lipolytic enzyme
   reaction: release of myristic acid from 1-myristoly-2-lyso-sn-glycero-3-phosphocholine [PMID 20378985]
   localization: outer spore coat [PMID 28870294]
- glpD (BSU_09300): glycerol utilization
   product: glycerol-3-phosphate dehydrogenase (menaquinone 7)
   EC: 1.1.5.3
   reaction: quinone + sn-glycerol 3-phosphate => quinol + dihydroxyacetone phosphate (according to UniProt)
   cofactors: FAD (according to UniProt)
   localization: cytoplasm (according to Swiss-Prot)
- glpP (BSU_09270): regulation of glycerol and glycerol-3-phosphate utilization
   product: transcriptional antiterminator
- glpQ (BSU_02130): glycerol-3-phosphate utilization, degradation of wall teichoic acid during phosphate starvation
   product: glycerolphosphate diester phosphodiesterase
   EC: 3.1.4.46
   reaction: exohydrolytic activity on wall teichoic acid, acts in concert with phoD [PMID 27780866]; removes glycerolphosphates from the free end of the unsubstituted wall teichoic acid up to the peptidoglycan linker [PMID 32047114]; sn-glycero-3-phosphoester + H2O => alcohol + H+ + sn-glycerol 3-phosphate (according to UniProt)
   localization: extracellular (signal peptide) [PMID 18957862]
- glpT (BSU_02140): glycerol-3-phosphate uptake
   product: glycerol-3-phosphate permease
   reaction: uptake of glycerol-3-phosphate
   localization: cell membrane (according to UniProt)
- lipC (BSU_04110): spore germination
   product: spore coat phospholipase B
   reaction: cleaves the fatty acids at the sn-1 and sn-2 positions of phospholipids [PMID 20057119]
   localization: spore coat (basement), localization depends on spoIVA [PMID 22171814, 17220230, 20057119]
- yhdW (BSU_09620): unknown
   reaction: sn-glycero-3-phosphoester + H2O => alcohol + H+ + sn-glycerol 3-phosphate (according to UniProt)
- yqiK (BSU_24180): unknown
   product: cytoplasmic glycerophosphodiester phosphodiesterase
   localization: cytoplasm (according to Swiss-Prot)
- acdA (BSU_37170): fatty acid degradation
   product: acyl-CoA dehydrogenase
   reaction: A + 2,3-saturated acyl-CoA => 2,3-dehydroacyl-CoA + AH2 (according to UniProt)
   cofactors: FAD (according to UniProt)
- acsA (BSU_29680): utilization of acetate, fatty acids
   product: acetyl-CoA synthetase)
   EC: 6.2.1.1
   reaction: acetate + ATP + CoA => acetyl-CoA + AMP + diphosphate (according to UniProt)
   modification: acetylated on Lys-549 by acuA, this results in inactivation [PMID 40089509, 18487328], deacetylated by srtN and acuC, this activates acsA [PMID 19136592]
- acuA (BSU_29690): control of acsA and menE activity
   product: Gcn5-related N-acetyltransferase
   reaction: acetylates (and thereby inactivates) acsA on Lys-549 and menE on Lys-471 [PMID 40089509, 18487328, 19136592, 39422507]
- acuC (BSU_29710): control of acsA activity
   product: acsA deacetylase
   reaction: deacetylates (and thereby activates) acsA (together with srtN) [PMID 19136592]
- etfA (BSU_28520): fatty acid degradation, calcium carbonate biomineralization
   product: electron transfer flavoprotein (alpha subunit)
   cofactors: FAD (according to UniProt)
- etfB (BSU_28530): fatty acid degradation
   product: electron transfer flavoprotein (beta subunit)
   cofactors: FAD (according to UniProt)
- fadA (BSU_32830): fatty acid degradation
   product: acetyl-CoA C-acyltransferase
   EC: 2.3.1.16
   reaction: acetyl-CoA + acyl-CoA => 3-oxoacyl-CoA + CoA (according to UniProt)
- fadB (BSU_28540): fatty acid degradation
   product: 3-hydroxyacyl-CoA dehydratase
   EC: 4.2.1.17
   reaction: (3S)-hydroxyacyl-CoA => (2E)-enoyl-CoA + H2O (according to UniProt); 4-saturated-(3S)-hydroxyacyl-CoA => (3E)-enoyl-CoA + H2O (according to UniProt)
   modification: phosphorylated on Arg-230 [PMID 22517742]
- fadE (BSU_32820): fatty acid degradation
   product: acyl-CoA dehydrogenase
   reaction: A + 2,3-saturated acyl-CoA => 2,3-dehydroacyl-CoA + AH2 (according to UniProt)
   cofactors: FAD (according to UniProt)
   localization: cell membrane [PMID 18763711]
- fadF (BSU_37180): fatty acid degradation
   cofactors: 2 4Fe-4S clusters [PMID 29292548]
   localization: cell membrane (according to UniProt)
- fadG (BSU_14071): fatty acid degradation
- fadH (BSU_14060): fatty acid degradation
   product: 2,4-dienoyl-CoA reductase
   EC: 1.3.1.34
   reaction: 4,5-saturated-(2E)-enoyl-CoA + NADP+ => (2E,4E)-dienoyl-CoA + H+ + NADPH (according to UniProt)
- fadM (BSU_32850): fatty acid degradation
   reaction: quinone + L-proline => (S)-1-pyrroline-5-carboxylate + quinol + H+ (according to UniProt)
   cofactors: FAD (according to UniProt)
- fadN (BSU_32840): fatty acid degradation
   product: 3-hydroxyacyl-CoA dehydrogenase (acetoacetyl-CoA)
   EC: 1.1.1.35
   reaction: (3S)-hydroxyacyl-CoA + NAD+ => 3-oxoacyl-CoA + H+ + NADH (according to UniProt)
   cofactors: FMN or FAD [PMID 21635694]
- fadR (BSU_28550): regulation of fatty acid degradation
   product: transcriptional repressor
   effectors: long chain fatty acids act as inducers that release FadR from its operator sites [PMID 24356978]
- lcfA (BSU_28560): fatty acid degradation
   product: long chain acyl-CoA synthetase
   EC: 6.2.1.3
   reaction: long-chain fatty acid + ATP + CoA => long-chain fatty acyl-CoA + AMP + diphosphate (according to UniProt); activates 3-hydroxy fatty acids for surfactin biosynthesis [PMID 20797616]
   localization: cytoplasm (according to Swiss-Prot)
- lcfB (BSU_10270): fatty acid degradation
   product: long-chain fatty-acid-CoA ligase
   EC: 6.2.1.3
   reaction: long-chain fatty acid + ATP + CoA => long-chain fatty acyl-CoA + AMP + diphosphate (according to UniProt); activates 3-hydroxy fatty acids for surfactin biosynthesis [PMID 20797616]
- scoA (BSU_38990): 3-hydroxybutyrate utilization
   product: succinyl CoA:3-oxoacid CoA-transferase (subunit A)
   EC: 2.8.3.5
   reaction: 3-oxo acid + succinyl-CoA => 3-oxoacyl-CoA + succinate (according to UniProt)
- scoB (BSU_38980): 3-hydroxybutyrate utilization
   product: succinyl CoA:3-oxoacid CoA-transferase (subunit B)
   EC: 2.8.3.5
   reaction: 3-oxo acid + succinyl-CoA => 3-oxoacyl-CoA + succinate (according to UniProt)
- lip (BSU_02700): lipid degradation
   product: extracellular lipase
   reaction: triacylglycerol + H2O => diacylglycerol + fatty acid + H+ (according to UniProt)
- lipB (BSU_08350): lipid degradation
   product: extracellular esterase, lipase
   reaction: triacylglycerol + H2O => diacylglycerol + fatty acid + H+ (according to UniProt)
- nap (BSU_05440): lipid degradation
   product: carboxylesterase NA
   EC: 3.1.1.1
   reaction: carboxylic ester + H2O => alcohol + carboxylate (according to UniProt)
- pnbA (BSU_34390): lipid degradation
   product: para-nitrobenzyl esterase
   EC: 3.1.1.3
   modification: phosphorylation on Ser-189 [PMID 17218307]
- accA (BSU_29200): production of malonyl-CoA, the substrate for fatty acid biosynthesis
   product: acetyl-CoA carboxylase (alpha subunit))
   EC: 6.4.1.2
   reaction: acetyl-CoA + N6-carboxybiotinyl-L-lysyl-[protein] => malonyl-CoA + N6-biotinyl-L-lysyl-[protein] (according to UniProt)
   localization: cytoplasm (according to Swiss-Prot),  Membrane-proximal (Spotty) [PMID 16479537]
   essential: yes
- accB (BSU_24350): production of malonyl-CoA, the substrate for fatty acid biosynthesis
   product: acetyl-CoA carboxylase (biotin carboxyl carrier subunit)
   EC: 6.4.1.2
   cofactors: biotin [PMID 24816803]
   essential: yes
- accC (BSU_24340): production of malonyl-CoA, the substrate for fatty acid biosynthesis
   product: acetyl-CoA carboxylase (biotin carboxylase subunit)
   EC: 6.3.4.14
   reaction: ATP + hydrogencarbonate + N6-biotinyl-L-lysyl-[protein] => ADP + H+ + N6-carboxybiotinyl-L-lysyl-[protein] + phosphate (according to UniProt); acetyl-CoA + ATP + hydrogencarbonate => ADP + H+ + malonyl-CoA + phosphate (according to UniProt)
   essential: yes
- accD (BSU_29210): production of malonyl-CoA, the substrate for fatty acid biosynthesis
   product: acetyl-CoA carboxylase (beta subunit))
   EC: 6.4.1.2
   reaction: acetyl-CoA + N6-carboxybiotinyl-L-lysyl-[protein] => malonyl-CoA + N6-biotinyl-L-lysyl-[protein] (according to UniProt)
   modification: phosphorylated on Arg-205 [PMID 22517742]
   localization: Membrane-proximal (Spotty) [PMID 16479537]
   essential: yes
- acpA (BSU_15920): fatty acid biosynthesis
   product: acyl carrier protein
   localization: cytoplasm (according to Swiss-Prot), during sporulation in the mother cell [PMID 19850612]
   essential: yes
- acpS (BSU_04620): fatty acid biosynthesis
   product: acyl-carrier protein synthase
   EC: 2.7.8.7
   reaction: CoA-(4'-phosphopantetheine) + apo-[acyl-carrier-protein] => adenosine 3',5'-bisphosphate + holo-[acyl-carrier-protein] (according to UniProt)
   cofactors: magnesium [PMID 11489886]
   localization: cytoplasm (according to Swiss-Prot)
   essential: yes
- birA (BSU_22440): regulation of biotin synthesis, addition of biotin to proteins
   product: trigger enzyme
   EC: 6.3.4.15
   reaction: transcriptional repressor of the bioW-bioA-bioF-bioD-bioB-bioI-ytbQ operon [PMID 8763940, 8892842] '; ATP + biotin + L-lysyl-[protein] => AMP + diphosphate + H+ + N6-biotinyl-L-lysyl-[protein] (according to UniProt)
   effectors: biotinoyl-5'-AMP acts as co-repressor for DNA binding [PMID 28466579]
   localization: cytoplasm (according to Swiss-Prot)
   essential: yes
- fabD (BSU_15900): fatty acid biosynthesis
   product: malonyl CoA-acyl carrier protein transacylase
   EC: 2.3.1.39
   reaction: holo-[ACP] + malonyl-CoA => CoA + malonyl-[ACP] (according to UniProt)
   essential: yes
- fabF (BSU_11340): fatty acid biosynthesis
   product: beta-ketoacyl-acyl carrier protein synthase II
   EC: 2.3.1.179
   reaction: (11Z)-hexadecenoyl-[ACP] + H+ + malonyl-[ACP] => 3-oxo-(13Z)-octadecenoyl-[ACP] + CO2 + holo-[ACP](according to UniProt); sigW-dependent expression of fabF and the yuaF-floT-yuaI operon result in reduced membrane fluidity [PMID 21542858, 22178969]
   essential: yes
- fabG (BSU_15910): fatty acid biosynthesis
   product: beta-ketoacyl-acyl carrier protein reductase
   EC: 1.1.1.100
   reaction: (3R)-hydroxyacyl-[ACP] + NADP+ => 3-oxoacyl-[ACP] + H+ + NADPH (according to UniProt)
   essential: yes
- fabHA (BSU_11330): fatty acid biosynthesis
   product: beta-ketoacyl-acyl carrier protein synthase III
   EC: 2.3.1.180
   reaction: acetyl-CoA + H+ + malonyl-[ACP] => 3-oxobutanoyl-[ACP] + CO2 + CoA (according to UniProt)
   localization: cytoplasm (according to Swiss-Prot)
- fabHB (BSU_10170): fatty acid biosynthesis
   product: beta-ketoacyl-acyl carrier protein synthase III
   EC: 2.3.1.180
   reaction: acetyl-CoA + H+ + malonyl-[ACP] => 3-oxobutanoyl-[ACP] + CO2 + CoA (according to UniProt)
   localization: cytoplasm (according to Swiss-Prot)
- fabI (BSU_11720): fatty acid biosynthesis
   product: enoyl-acyl carrier protein reductase
   EC: 1.3.1.9
   reaction: 2,3-saturated acyl-[ACP] + NAD+ => (2E)-enoyl-[ACP] + H+ + NADH (according to UniProt)
   effectors: inhibited by triclosan [PMID 11325930]
- fabL (BSU_08650): fatty acid biosynthesis
   product: enoyl-acyl carrier protein reductase
   reaction: 2,3-saturated acyl-[ACP] + NADP+ => (2E)-enoyl-[ACP] + H+ + NADPH (according to UniProt)
- fapR (BSU_15880): regulation of fatty acid biosynthesis
   product: transcriptional repressor
   reaction: FapR regulates the expression of at least 10 genes (the fap regulon). It autoregulates its own expression. Malonyl-CoA, a precursor of fatty acid biosynthesis, binds to FapR changing its conformation to a non-DNA binding state. Hence, conditions that cause malonyl-CoA accumulation, like fatty acid biosynthesis inhibition, derepress the fap regulon.
   effectors: malonyl-CoA and malonyl-ACP]] act as the molecular inducer of the FapR regulon [PMID 20201588]
- plsC (BSU_09540): biosynthesis of phospholipids
   product: acyl-ACP:1-acylglycerolphosphate acyltransferase
   EC: 2.3.1.51
   reaction: Acyl-acpA + 1-acyl-sn-glycerol 3-phosphate => acpA + 1,2-diacyl-sn-glycerol 3-phosphate (according to UniProt)
   localization: cell membrane at the septum [PMID 15743965]
   essential: yes
- plsX (BSU_15890): biosynthesis of phospholipids
   product: acyl-acyl carrier protein (ACP):phosphate acyltransferase
   EC: 2.3.1.n2
   reaction: catalyzes the synthesis of the intermediate fatty acyl-phosphate (acyl-PO4); fatty acyl-[ACP] + phosphate => acyl phosphate + holo-[ACP] (according to UniProt)
   localization: localizes to regions of increased fluidity in the membrane (via a short amphipathic α-peptide) [PMID 31453380, 31925177]; uniformly distributed on the membrane of most cells, but occasionally appears as membrane foci as well [PMID 26816052]; in the presence of daptomycin, PlsX delocalizes from the membrane to the cytoplasm [PMID 27791134]
   essential: yes
- ycsD (BSU_04030): fatty acid biosynthesis
   product: ß-hydroxyacyl-ACP dehydratase
- yhdN (BSU_09530): detoxification of methylglyoxal
   product: aldo/keto reductase, specific for NADP
   reaction: methylglyoxal -=> acetol [PMID 24330391]
   cofactors: NADPH [PMID 24330391]
- ywpB (BSU_36370): fatty acid biosynthesis
   product: β-hydroxyacyl-ACP dehydratase
   EC: 4.2.1.59
   reaction: (3R)-hydroxyacyl-[ACP] => (2E)-enoyl-[ACP] + H2O (according to UniProt)
   essential: yes
- cdsA (BSU_16540): biosynthesis of phospholipids
   product: phosphatidate cytidylyltransferase
   EC: 2.7.7.41
   reaction: 1,2-diacyl-sn-glycero-3-phosphate + CTP + H+ => CDP-1,2-diacyl-sn-glycerol + diphosphate (according to UniProt)
   localization: cell membrane at the septum [PMID 15743965, 19820159]
   essential: yes
- clsA (BSU_36590): biosynthesis of phospholipids
   product: cardiolipin synthase, major enzyme
   reaction: 2 1,2-diacyl-sn-glycero-3-phospho-(1'-sn-glycerol) => cardiolipin + glycerol (according to UniProt)
   localization: cell membrane at the septum, this localization depends on two C-terminal helices [PMID 26708983, 15743965]
- degV (BSU_35480): phosphorylation of fatty acids
   product: fatty acid binding protein
   EC: 3.6.1.1
   reaction: binds and presents fatty acids for phosphorylation to fakA (based on findings for homologous proteins from Staphylococcus aureus) [PMID 30429218]
- fakA (BSU_15840): phosphorylation of fatty acids
   product: fatty acid kinase
   reaction: phosphorylation of fatty acids (bound to degV or yitS) [PMID 30429218]
   cofactors: Zn (2+), binds to middle domain [PMID 39454961]
   modification: phosphorylated on Arg-255 [PMID 22517742]
- gpsA (BSU_22830): biosynthesis of phospholipids
   product: glycerol-3-phosphate dehydrogenase (NAD)
   EC: 1.1.1.94
   reaction: NAD+ + sn-glycerol 3-phosphate => dihydroxyacetone phosphate + H+ + NADH (according to UniProt); NADP+ + sn-glycerol 3-phosphate => dihydroxyacetone phosphate + H+ + NADPH (according to UniProt)
   localization: cytoplasm [PMID 15743965]
- mprF (BSU_08425): lysyl-phosphatidylglycerol lipid biosynthesis
   product: lysyl-phosphatidylglycerol synthase
   reaction: 1,2-diacyl-sn-glycero-3-phospho-(1'-sn-glycerol) + L-lysyl-tRNALys => 1,2-diacyl-sn-glycero-3-phospho-1ʼ-(3ʼ-O-L-lysyl)-sn-glycerol + tRNALys (according to UniProt)
   localization: cell membrane at the septum [PMID 15743965]
- petA (BSU_02280): export of phosphatidylethanolamine
   product: phosphatidylethanolamine transporter
   reaction: export of phosphatidylethanolamine to the outer side of the cell membrane [PMID 37155911]
   localization: cell membrane (according to UniProt)
- pgpB (BSU_19650): phospholipid biosynthesis
   product: phosphatidylglycerol phosphate (PGP) phosphatase
   reaction: 1,2-diacyl-sn-glycero-3-phospho-(1ʼ-sn-glycero-3ʼ-phosphate) + H2O => 1,2-diacyl-sn-glycero-3-phospho-(1'-sn-glycerol) + phosphate (according to UniProt)
   localization: cell membrane (integral) [PMID 28168443]
- pgpP (BSU_25680): phospholipid biosynthesis
   product: phosphatidylglycerol phosphate phosphatase
   reaction: phosphatidylglycerol phosphate => phosphatidylglycerol + phosphate [PMID 39869797]
   essential: yes
- pgsA (BSU_16920): biosynthesis of phospholipids
   product: phosphatidylglycerophosphate synthase
   EC: 2.7.8.5
   reaction: CDP-1,2-diacyl-sn-glycerol + sn-glycerol 3-phosphate => 1,2-diacyl-sn-glycero-3-phospho-(1ʼ-sn-glycero-3ʼ-phosphate) + CMP + H+ (according to UniProt)
   localization: cell membrane at the septum [PMID 19820159, 15743965]
   essential: yes
- plsY (BSU_18070): biosynthesis of phospholipids
   product: acylphosphate:glycerol-phosphate acyltransferase
   EC: 2.3.1.n3
   reaction: Acyl-phosphate + sn-glycerol 3-phosphate => acyl-sn-glycerol 3-phosphate + phosphate (according to UniProt)
   localization: cell membrane [PMID 19820159]
   essential: yes
- psd (BSU_02290): biosynthesis of phosphatidylethanolamine
   product: phosphatidylserine decarboxylase
   EC: 4.1.1.65
   reaction: 1,2-diacyl-sn-glycero-3-phospho-L-serine + H+ => 1,2-diacyl-sn-glycero-3-phosphoethanolamine + CO2 (according to UniProt)
   localization: cell membrane at the septum [PMID 15743965]
- pssA (BSU_02270): biosynthesis of phosphatidylethanolamine
   product: phosphatidylserine synthase
   EC: 2.7.8.8
   reaction: CDP-1,2-diacyl-sn-glycerol + L-serine => 1,2-diacyl-sn-glycero-3-phospho-L-serine + CMP + H+ (according to UniProt)
   localization: cell membrane at the septum [PMID 15743965]
- yitS (BSU_11110): phosphorylation of fatty acids
   product: fatty acid binding protein
   reaction: binds and presents fatty acids for phosphorylation to fakA (based on findings for homologous proteins from Staphylococcus aureus) [PMID 30429218]
- ywiE (BSU_37240): phospholipiid biosynthesis, protection against paraquat stress
   product: minor cardiolipin synthetase
   reaction: 2 1,2-diacyl-sn-glycero-3-phospho-(1'-sn-glycerol) => cardiolipin + glycerol (according to UniProt)
   localization: cell membrane (according to UniProt)
- ywjE (BSU_37190): phospholipid biosynthesis
   product: minor cardiolipin synthetase
   localization: cell membrane (according to UniProt)
- dxs (BSU_24270): biosynthesis of thiamine, MEP pathway of isoprenoid biosynthesis
   product: 1-deoxyxylulose-5-phosphate synthase
   EC: 2.2.1.7
   reaction: D-glyceraldehyde 3-phosphate + H+ + pyruvate => 1-deoxy-D-xylulose 5-phosphate + CO2 (according to UniProt)
   cofactors: TPP [PMID 35988322]
   essential: yes
- fni (BSU_22870): MEP pathway of isoprenoid biosynthesis
   product: isopentenyl diphosphate isomerase
   EC: 5.3.3.2
   reaction: isopentenyl diphosphate => dimethylallyl diphosphate (according to UniProt)
   localization: cytoplasm (according to UniProt)
- ispC (BSU_16550): MEP pathway of isoprenoid biosynthesis
   product: 1-deoxy-D-xylulose-5-phosphate reductoisomerase
   EC: 1.1.1.267
   reaction: 2-C-methyl-D-erythritol 4-phosphate + NADP+ => 1-deoxy-D-xylulose 5-phosphate + H+ + NADPH (according to UniProt)
   essential: yes
- ispD (BSU_00900): MEP pathway of isoprenoid biosynthesis
   product: 2-C-methyl-D-erythritol 4-phosphate cytidylyltransferase
   EC: 2.7.7.60
   reaction: 2-C-methyl-D-erythritol 4-phosphate + CTP + H+ => 4-CDP-2-C-methyl-D-erythritol + diphosphate (according to UniProt)
   essential: yes
- ispE (BSU_00460): MEP pathway of isoprenoid biosynthesis
   product: 4-diphosphocytidyl-2-C-methyl-D-erythritol kinase
   EC: 2.7.1.148
   reaction: Catalyzes the phosphorylation of the position 2 hydroxy group of 4-diphosphocytidyl-2C-methyl-D-erythritol (according to UniProt); 4-CDP-2-C-methyl-D-erythritol + ATP => 4-CDP-2-C-methyl-D-erythritol 2-phosphate + ADP + H+ (according to UniProt)
   essential: yes
- ispF (BSU_00910): MEP pathway of isoprenoid biosynthesis
   product: 2-C-methyl-D-erythrol-2,4-cyclodiphosphate synthase
   EC: 4.6.1.12
   reaction: 4-CDP-2-C-methyl-D-erythritol 2-phosphate => 2-C-methyl-D-erythritol 2,4-cyclic diphosphate + CMP (according to UniProt)
   essential: yes
- ispG (BSU_25070): MEP pathway of isoprenoid biosynthesis
   product: 1-hydroxy-2-methyl-2-(E)-butenyl-4-diphosphate synthase
   EC: 1.17.7.3
   reaction: (2E)-4-hydroxy-3-methylbut-2-enyl diphosphate + 2 H+ + H2O + oxidized [flavodoxin] => 2-C-methyl-D-erythritol 2,4-cyclic diphosphate + reduced [flavodoxin] (according to UniProt)
   cofactors: Fe-S cluster [PMID 29292548]
   localization: secreted (according to Swiss-Prot)
   essential: yes
- ispH (BSU_25160): MEP pathway of isoprenoid biosynthesis
   product: (E)-4-hydroxy-3-methylbut-2-enyl diphosphate reductase
   EC: 1.17.1.2
   reaction: H2O + isopentenyl diphosphate + 2 oxidized [2Fe-2S]-[ferredoxin] => (2E)-4-hydroxy-3-methylbut-2-enyl diphosphate + 2 H+ + 2 reduced [2Fe-2S]-[ferredoxin] (according to UniProt); dimethylallyl diphosphate + H2O + 2 oxidized [2Fe-2S]-[ferredoxin] => (2E)-4-hydroxy-3-methylbut-2-enyl diphosphate + 2 H+ + 2 reduced [2Fe-2S]-[ferredoxin] (according to UniProt)
   cofactors: Fe-S cluster [PMID 29292548]
   essential: yes
- nudF (BSU_23610): isoprenoid biosynthesis
   EC: 3.6.1.13
   reaction: ADP-D-ribose + H2O => AMP + D-ribose 5-phosphate + 2 H+ (according to UniProt)
- uppS (BSU_16530): cell wall biosynthesis
   product: undecaprenyl pyrophosphate synthetase
   EC: 2.5.1.31
   reaction: catalyzes eight consecutive condensation reactions of isopentenyl pyrophosphate (IPP) with farnesyl pyrophosphate (FPP) to form undecaprenyl pyrophosphate
   essential: yes
- yhfR (BSU_10340): isoprenoid biosynthesis
   reaction: phosphatase involved in isopentenol (isoprenoid) biosynthesis
- yisP (BSU_10810): control of kinC activity
   product: farnesyl diphosphate phosphatase
   reaction: farnesyl diphosphate -→ farnesol [PMID 25308276]
   cofactors: NADH [PMID 20713508]
- yqiD (BSU_24280): biosynthesis of peptidoglycan and teichoic acid
   product: geranyltransferase
   EC: 2.5.1.10
   reaction: (2E)-geranyl diphosphate + isopentenyl diphosphate => (2E,6E)-farnesyl diphosphate + ppi (according to UniProt)
   cofactors: Magnesium
   modification: None
- cypC (BSU_02100): biosynthesis of beta-hydroxy fatty acid for lipopeptides
   product: fatty acid beta-hydroxylating cytochrome P450, protection against paraquat stress
   reaction: hydroxylation of a long-chain fatty acid (e.g. myristic acid) at the alpha- and beta-positions using hydrogen peroxide as an oxidant [PMID 12519760]; 1,2-saturated fatty acid + H2O2 => 2-hydroxy fatty acid + H2O (according to UniProt); 2,3-saturated fatty acid + H2O2 => 3-hydroxy fatty acid + H2O (according to UniProt)
   cofactors: heme [PMID 40892117]
- des (BSU_19180): adaptation of membrane fluidity at low temperatures
   product: phospholipid desaturase
   reaction: introduces double bonds into long chain fatty acids [PMID 21665975]
   cofactors: des receives electrons from ferredoxin (fer) or from either of the two flavodoxins, ykuN or ykuP, the three proteins can functionally replace each other [PMID 21665975]
   localization: integral membrane protein [PMID 21665975]
- desK (BSU_19190): regulation of cold shock expression of des
   product: two-component sensor kinase
   reaction: autophosphorylation, phosphorylation of desR; ATP + desK L-histidine => ADP + desK-N-phospho-L-histidine (according to UniProt)
   cofactors: Mg2+ [PMID 36693130]
   effectors: unsaturated fatty acids are negative effectors of the system; acidic pH results in protonation of glutamate residues and breaking of intramolecular salt bridges, this results in helix destabilization, desR will not be activated [PMID 32823946]
   modification: autophosphorylation on a His residue
   localization: membrane (transmembrane segments)
- desR (BSU_19200): regulation of cold shock expression of des
   product: two-component response regulator
   reaction: transcription activation of the des operon when phosphorylated by desK
   modification: phosphorylated by desK on an Asp residue
- fatR (BSU_27170): unknown
   product: transcriptional repressor of the fatR-yrhJ operon (TetR family)
   modification: phosphorylated by ptkA on Tyr-45, this results in displacement of FatR from the DNA [PMID 23939619]
- gtaB (BSU_35670): biosynthesis of teichoic acid
   product: UTP-glucose-1-phosphate uridylyltransferase
   EC: 2.7.7.9
   reaction: produces UDP-glucose from UTP and glucose-1-phosphate [PMID 33556370]
   modification: phosphorylated on Arg-76 [PMID 22517742]; phosphorylated on ser/ thr/ tyr [PMID 16493705]
- pcrB (BSU_06600): N-acetylation of lipoproteins
   product: heptaprenylglyceryl phosphate synthase
   reaction: production of heptaprenylglyceryl phosphate from heptaprenyl diphosphate and glycerol-1-phosphate [PMID 23322418]; all-trans-heptaprenyl diphosphate + sn-glycerol 1-phosphate => 3-heptaprenyl-sn-glycero-1-phosphate + diphosphate (according to UniProt)
- pgcA (BSU_09310): interconversion of glucose 6-phosphate and alpha-glucose 1-phosphate
   product: alpha-phosphoglucomutase
   EC: 5.4.2.2
   reaction: α-D-glucose 1-phosphate => α-D-glucose 6-phosphate (according to UniProt); D-glucosamine 6-phosphate => α-D-glucosamine 1-phosphate (secondary activity, this activity is increased by a G47S mutation) [PMID 31589605]
   modification: phosphorylated on ser/ thr/ tyr [PMID 16493705], [PMID 17726680]
- trhA (BSU_21790): control of membrane homeostasis
   product: progestin and AdipoQ receptors (PAQRs) homolog
   localization: cell membrane (according to UniProt)
- ugtP (BSU_21920): synthesis of glucolipids and anchoring of lipoteichoic acid, inhibition of ftsZ assembly
   product: UDP-glucose diacylglycerol glucosyltransferase
   EC: 2.4.1.315
   reaction: 1,2-diacyl-3-O-(β-D-glucopyranosyl)-sn-glycerol + UDP-α-D-glucose => 1,2-diacyl-3-O-(β-D-Glc-(1→6)-β-D-Glc)-sn-glycerol + H+ + UDP (according to UniProt); 1,2-diacyl-3-O-(β-D-Glc-(1→6)-β-D-Glc)-sn-glycerol + UDP-α-D-glucose => 1,2-diacyl-3-O-(β-D-Glc-(1→6)-β-D-Glc-(1→6)-β-D-Glc)-sn-glycerol + H+ + UDP (according to UniProt); 1,2-diacyl-sn-glycerol + UDP-α-D-glucose => 1,2-diacyl-3-O-(β-D-glucopyranosyl)-sn-glycerol + H+ + UDP (according to UniProt); the interaction with ftsZ results in inhibition of cell division and an increase of cell size [PMID 22931116]
   effectors: oligomerization of ugtP is inhibited by UDP-Glc and by interaction with ftsZ [PMID 22931116]; the amounts of ugtP are reduced about threefold during growth with poor carbon sources due to clpP-dependent degradation (this requires most likely clpX as the chaperone, but clpC and clpE are also effective) [PMID 29625553]
   localization: membrane-bound protein, self-assembles into tightly wound spirals in vitro [PMID 17662947]; under nutrient rich conditions (increased concentration of UDP-Glc): throughout the cell, concentrated at the cell poles and/or the cytokinetic ring, interaction with ftsZ [PMID 22931116]; under nutrient poor conditions: forms punctate foci (oligomers), no interaction with ftsZ [PMID 22931116]
- yetO (BSU_07250): fatty acid metabolism
   product: NADPH-cytochrome P450 reductase
   EC: 1.6.2.4
   reaction: oxidation of even- and odd-chain saturated and unsaturated fatty acids to the respective omega-3, omega-2 and omega-1 hydroxylated fatty acids [PMID 15375636]; alkane + O2 + reduced [NADPH—hemoprotein reductase] => primary alcohol + H+ + H2O + oxidized [NADPH—hemoprotein reductase] (according to UniProt); NADPH + 2 oxidized [cytochrome P450] => H+ + NADP+ + 2 reduced [cytochrome P450] (according to UniProt)
   cofactors: FAD (according to UniProt)
   localization: cytoplasm (according to Swiss-Prot)
- yjiB (BSU_12210): oxidation of fatty acids
   product: monooxygenase CYP109B1
   reaction: oxidation of saturated fatty acids (conversion up to 99%) and their methyl and ethyl esters (conversion up to 80%) at subterminal positions with a preference for the carbon atoms C11 and C12 counted from the carboxyl group [PMID 20186410]
- yrhJ (BSU_27160): fatty acid metabolism
   product: NADPH-cytochrome P450 reductase
   EC: 1.6.2.4
   reaction: hydroxylates medium-chain fatty acids in subterminal positions [PMID 14741768]; organic molecule + O2 + reduced [NADPH—hemoprotein reductase] => alcohol + H+ + H2O + oxidized [NADPH—hemoprotein reductase] (according to UniProt); NADPH + 2 oxidized [cytochrome P450] => H+ + NADP+ + 2 reduced [cytochrome P450] (according to UniProt)
   localization: cytoplasm (according to UniProt)

Parent categories: Metabolism

Sub-categories: Utilization of lipids; Biosynthesis of lipids; Lipid metabolism/ other
